NEDD4-PI4K2A complex
Homo sapiens, CORUM

Two complexes, the WASH complex (an endosomal Arp2/3 activator) and the biogenesis of lysosome-related organelles complex-1 (BLOC-1), interact with and are regulated by the lipid kinase phosphatidylinositol-4-kinase type II alpha (PI4K2A). It was also found that PI4KIIA interacts with the ubiquitin ligase Nedd4-1.

Functions: ubiquitin protein ligase binding; phosphatidylinositol kinase activity
Cell line: SHSY-5Y neuroblastoma cells
Purification: coimmunoprecipitation; mass spectrometry studies of complexes; pull down
Reference: PMID 23676666

Subunits (2):
- NEDD4 (NEDD4 E3 ubiquitin protein ligase): E3 ubiquitin-protein ligase NEDD4
- PI4K2A (phosphatidylinositol 4-kinase type 2 alpha): Phosphatidylinositol 4-kinase type 2-alpha
